OR10H4 (olfactory receptor, family 10, subfamily H, member 4)
Signalling relations curated in SPIKE. Organism: Homo sapiens.

- Member of: Olfactory receptors-F10 (family)